MNXR145081: L-glutamate:tRNA(Glu) ligase (AMP-forming)

Reaction: diphosphate + AMP + L-Glutamyl-tRNA(Glu) = ATP + L-glutamate + a tRNAglu
Not balanced or not checked.
Compounds:
- diphosphate (MNXM11; chebi:33019), HO7P2, charge -3, SMILES [H]OP(=O)([O-])OP(=O)([O-])[O-]
- AMP (MNXM728294; chebi:456215), C10H12N5O7P, charge -2, SMILES NC1=NC=NC2=C1N=CN2[C@@H]1O[C@H](COP(=O)([O-])[O-])[C@@H](O)[C@H]1O
- L-Glutamyl-tRNA(Glu) (MNXM731035; keggC:C02987), C25H36N6O19P2*2, charge 0, SMILES [*][C@@H]1O[C@H](CO)[C@@H](OP(=O)(O)OC[C@H]2O[C@@H]([*])[C@H](O)[C@@H]2OP(=O)(O)OC[C@H]2O[C@@H](N3C=NC4=C3N=CN=C4N)[C@H](OC(=O)[C@@H](N)CCC(=O)O)[C@@H]2O)[C@H]1O
- ATP (MNXM3; chebi:30616), C10H12N5O13P3, charge -4, SMILES NC1=NC=NC2=C1N=CN2[C@@H]1O[C@H](COP(=O)([O-])OP(=O)([O-])OP(=O)([O-])[O-])[C@@H](O)[C@H]1O
- L-glutamate (MNXM741173; chebi:29985), C5H8NO4, charge -1, SMILES [NH3+][C@@H](CCC(=O)[O-])C(=O)[O-]
- a tRNAglu (MNXM90886; metacycM:GLT-tRNAs), C28H34N11O21P3*, charge -3, SMILES [*]OP(=O)([O-])OC[C@H]1O[C@@H](N2C=CC(N)=NC2=O)[C@H](O)[C@@H]1OP(=O)([O-])OC[C@H]1O[C@@H](N2C=CC(N)=NC2=O)[C@H](O)[C@@H]1OP(=O)([O-])OC[C@H]1O[C@@H](N2C=NC3=C(N)N=CN=C32)[C@H](O)[C@@H]1O
EC numbers: 6.1.1.17 (glutamate--tRNA ligase); 6.1.1.24 (glutamate--tRNA(Gln) ligase)

The same reaction in each source database:
- KEGG R05578 (L-glutamate:tRNA(Glu) ligase (AMP-forming)): tRNA(Glu) + L-Glutamate + ATP <=> L-Glutamyl-tRNA(Glu) + Diphosphate + AMP
